COP1 (SGD:S000002304)
Organism: Saccharomyces cerevisiae S288C
Type: Gene Ontology causal activity model

Annotated activities:
- COP1 acts in endoplasmic reticulum to Golgi vesicle-mediated transport [mutant phenotype: PMID 9427388]
- COP1 acts in retrograde vesicle-mediated transport, Golgi to endoplasmic reticulum [mutant phenotype: PMID 8001155]
- COP1 acts in intracellular mRNA localization (has end location mitochondrion; input OXA1) [mutant phenotype: PMID 27068463]
- COP1 has ubiquitin binding [direct assay: PMID 21070969]
Other statements:
- COP1 (part of COPI vesicle coat) [direct assay: PMID 21435344]